Dbi, Diazepam-binding inhibitor (Drosophila melanogaster)
=========================================================

Lipid-related gene in the LIPID MAPS Proteome Database (LMP008801). Gene ID 38784. UniProt P42281.

Synonyms: ACBP; anon-WO0172774.131; BcDNA:RH39533; CG8627; dbi; DBI; Dmel\CG8627
Alternate names: CG8627-PA; CG8627-PB; Dbi-PA; Dbi-PB; Diazepam-binding inhibitor; acyl-CoA binding protein; diazepam binding inhibitor; diazepam-binding protein; endozepine
Map Location: 65E4-65E4
Function: Binds medium- and long-chain acyl-CoA esters with very high affinity and may function as an intracellular carrier of acyl-CoA esters (By similarity). May be involved in energy metabolism in a manner that depends on the substrate used for energy production. Dbi and its metabolites are involved in the regulation of multiple biological processes. {ECO:0000250, ECO:0000269 PubMed:7935415}.
Similarity: Belongs to the ACBP family. {ECO:0000305}.
Similarity: Contains 1 ACB (acyl-CoA-binding) domain. {ECO:0000255 PROSITE-ProRule:PRU00573}.
Tissue Specificity: Expressed in larval and pupal brains. In adults, expressed in cardia, part of the Malpighian tubules, fat body, and gametes of both sexes. {ECO:0000269 PubMed:7935415}.
GO function: fatty-acyl-CoA binding (ISS); lipid binding (IEA)
GO process: cellular acyl-CoA homeostasis (ISS); transport (IEA)
Domains: Acyl-CoA-binding protein, ACBP; Acyl-CoA-binding protein, ACBP, conserved site; FERM/acyl-CoA-binding protein, 3-helical bundle